Organism: Homo sapiens
Source: CollecTRI2
Regulator class: transcription cofactor
Content: signed links from curated resources and from text mining of abstracts (ExTRI2); counts in brackets are statements of an increase or a decrease

Activated targets (12):
- BCL2L1 (BCL2 like 1): ExTRI2; PMID 31754340
- SNAI1 (snail family transcriptional repressor 1): ExTRI2; PMID 28423737
- RELA (RELA proto-oncogene, NF-kB subunit): ExTRI2; PMID 31754340
- PRKAA2 (protein kinase AMP-activated catalytic subunit alpha 2): ExTRI2; PMID 34421352
- COPS8 (COP9 signalosome subunit 8): ExTRI2; PMID 28423737
- IL6 (interleukin 6): ExTRI2 (2 up, 0 down); PMID 24704835
- MTOR (mechanistic target of rapamycin kinase): ExTRI2; PMID 30416863
- CDK1 (cyclin dependent kinase 1): ExTRI2; PMID 21310960
- VIM (vimentin): ExTRI2 (6 up, 1 down); PMID 28670391, 26101702
- ATM (ATM serine/threonine kinase): ExTRI2 (2 up, 0 down); PMID 26328264, 37034221
- CHEK2 (checkpoint kinase 2): ExTRI2; PMID 37034221
- BCL2 (BCL2 apoptosis regulator): ExTRI2 (2 up, 0 down); PMID 33569210

Repressed targets (4):
- TP53 (tumor protein p53): ExTRI2; PMID 31754340, 23667685
- CASP3 (caspase 3): ExTRI2; PMID 33569210
- AR (androgen receptor): TRRUST; PMID 21730289
- BAX (BCL2 associated X, apoptosis regulator): ExTRI2 (0 up, 2 down); PMID 33569210

Targets with no sign in the literature, given a positive sign by the database's default rules (4):
- BECN1 (beclin 1): ExTRI2; PMID 30416863
- CDKN3 (cyclin dependent kinase inhibitor 3): ExTRI2; PMID 30484154
- PDRG1 (p53 and DNA damage regulated 1): ExTRI2; PMID 23667685
- POLR2E (RNA polymerase II, I and III subunit E): ExTRI2; PMID 23667685

Regulator: URI1 (URI1 prefoldin like chaperone)
